Isopimpinellin (cpd01463) in ModelSEED biochemistry

formula C13H10O5, charge 0, mass 246.0; SMILES COc1c2ccoc2c(OC)c2oc(=O)ccc12; InChIKey DFMAXQKDIGCMTL-UHFFFAOYSA-N

Synonyms: 4,9-dimethoxy-7H-furo[3,2-g]chromen-7-one; 5,8-Dimethoxypsoralen; 5,8-Dimethoxypsoralene; 5,8-dimethoxypsoralen; 5,8-dimethoxypsoralene; Dimethylpsoralen; dimethylpsoralen

KEGG C02162; MetaCyc CPD-15049; ChEBI 28853

Formed in:
- S-Adenosyl-L-methionine + 5-Hydroxyxanthotoxin <=> S-Adenosyl-homocysteine + Isopimpinellin (rxn12179, EC 2.1.1.69)
- S-Adenosyl-L-methionine + 8-hydroxybergapten <=> S-Adenosyl-homocysteine + H+ + Isopimpinellin (rxn28483)